MNXR160479: Transport of 1-Didecanoylglycerophosphoethanolamine (C12:0 Pe)

Reaction: H(+) (MNXM1) [side 1] + PE(12:0/0:0) (MNXM32692) [side 2] + ADP (MNXM40333) [side 1] + phosphate (MNXM9) [side 1] = PE(12:0/0:0) (MNXM32692) [side 1] + ATP (MNXM3) [side 1] + H2O (WATER) [side 1]
Mass and charge balanced. Transport between compartments.
Compounds:
- H(+) (MNXM1; mnx:PROTON), H, charge 1, SMILES [H+]
- PE(12:0/0:0) (MNXM32692; chebi:168574), C17H36NO7P, charge 0, SMILES CCCCCCCCCCCC(=O)OC[C@@H](O)COP(=O)(O)OCCN
- ADP (MNXM40333; chebi:456216), C10H12N5O10P2, charge -3, SMILES NC1=NC=NC2=C1N=CN2[C@@H]1O[C@H](COP(=O)([O-])OP(=O)([O-])[O-])[C@@H](O)[C@H]1O
- phosphate (MNXM9; chebi:43474), HO4P, charge -2, SMILES [H]OP(=O)([O-])[O-]
- ATP (MNXM3; chebi:30616), C10H12N5O13P3, charge -4, SMILES NC1=NC=NC2=C1N=CN2[C@@H]1O[C@H](COP(=O)([O-])OP(=O)([O-])OP(=O)([O-])[O-])[C@@H](O)[C@H]1O
- H2O (WATER; mnx:WATER), H2O, charge 0, SMILES [H]O[H]

The same reaction in each source database:
- BiGG PE12_HSABCt (Transport of 1-Didecanoylglycerophosphoethanolamine (C12:0 Pe)): ADP C10H12N5O10P2 [cytosol] + H+ [cytosol] + Phosphate [cytosol] + 1-Didecanoylglycerophosphoethanolamine (C12:0 Pe) [extracellular] = ATP C10H12N5O13P3 [cytosol] + H2O H2O [cytosol] + 1-Didecanoylglycerophosphoethanolamine (C12:0 Pe) [cytosol]
- VMH PE12_HSABCt: Water [cytosol] + ATP [cytosol] + 1-Didecanoylglycerophosphoethanolamine (C12:0 Pe) [cytosol] => h [cytosol] + ADP [cytosol] + hydrogenphosphate [cytosol] + 1-Didecanoylglycerophosphoethanolamine (C12:0 Pe) [extracellular]
